Causal activity model. Organism: Danio rerio.

1. activity of ccm2 [PMID 25625206]
   is causally upstream of or within cardiac jelly development [PMID 25625206]
2. activity of ccm2 [PMID 25625206]
   is causally upstream of or within heart development [PMID 25625206]
3. activity of map3k3 [PMID 25625206]
   is causally upstream of or within heart development [PMID 25625206]
4. activity of krit1 [PMID 25625206]
   is causally upstream of or within heart development [PMID 25625206]
5. activity of adamts5 [PMID 25625206]
   is causally upstream of or within heart development [PMID 25625206]
6. activity of klf2a [PMID 25625206]
   is causally upstream of or within heart development [PMID 25625206]
7. activity of klf2b [PMID 25625206]
   is causally upstream of or within heart development [PMID 25625206]
Other statements:
- ccm2
- heart development
- krit1
- map3k3
- molecular_function

Gene products: adamts5, ccm2, klf2a, klf2b, krit1, map3k3

Model: Heart development enabled by krit1, ccm2, klf2a, klf2b, adamts5, and map3k3 Drer